FLOT2 (Homo sapiens): relations recorded in Comparative Toxicogenomics Database
This database curates links between chemicals and genes. Its gene-to-gene pairs are inferred by rule, often only because both genes are linked to the same chemical, so the cited papers may not show a direct effect.

FLOT2 changes the state of ACLY [PMID 22669515, 25895662]; ACTB [PMID 22669515, 25895662]; ACTN1 [PMID 22669515, 25895662]; ACTN4 [PMID 22669515, 25895662]; AGRN [PMID 22669515, 25895662]; AKR1B1 [PMID 22669515, 25895662]; AKR1B10 [PMID 22669515, 25895662]; AKR1C2 [PMID 22669515, 25895662]; AKR1C3 [PMID 22669515, 25895662]; ALDH1A1 [PMID 22669515, 25895662]; ALDOA [PMID 22669515, 25895662]; ANXA1 [PMID 22669515, 25895662]; ANXA2 [PMID 22669515, 25895662]; APP [PMID 22669515, 25895662]; ATP5F1A [PMID 22669515, 25895662]; ATP5F1B [PMID 22669515, 25895662]; BCL2 [PMID 22669515, 32061152]; BECN1 [PMID 22669515, 32061152]; CAND1 [PMID 22669515, 25895662]; CASP1 [PMID 18604214, 22669515]; CASP3 [PMID 22669515, 27616297, 30698894, 32223187, 34843873]; CCL2 [PMID 22300531, 22669515, 36416909]; CCL5 [PMID 19073995, 22300531, 22669515]; CCT2 [PMID 22669515, 25895662]; CCT5 [PMID 22669515, 25895662].
FLOT2 changes the state of CCT6A [PMID 22669515, 25895662]; CFL1 [PMID 22669515, 25895662]; CLSTN1 [PMID 22669515, 25895662]; CLTC [PMID 22669515, 25895662]; CLU [PMID 22669515, 25895662]; COL18A1 [PMID 22669515, 25895662]; COPG1 [PMID 22669515, 25895662]; COTL1 [PMID 22669515, 25895662]; CSE1L [PMID 22669515, 25895662]; CSF3 [PMID 19073995, 22300531, 22669515]; CTSD [PMID 22669515, 25895662]; CTSL [PMID 22669515, 25895662]; CXCL8 [PMID 19428942, 22300531, 22669515, 22931364, 24211531, 24844442 and 2 more]; EEF1A1 [PMID 22669515, 25895662]; EEF2 [PMID 22669515, 25895662]; EIF4A1 [PMID 22669515, 25895662]; ENO1 [PMID 22669515, 25895662]; EZR [PMID 22669515, 25895662]; FASN [PMID 22669515, 25895662]; FGF2 [PMID 22300531, 22669515, 25351596]; FLNA [PMID 22669515, 25895662]; FLNB [PMID 22669515, 25895662]; FN1 [PMID 22669515, 25895662]; FSCN1 [PMID 22669515, 25895662]; G6PD [PMID 22669515, 25895662].
FLOT2 changes the state of GAPDH [PMID 22669515, 25895662]; GDI2 [PMID 22669515, 25895662]; GGH [PMID 22669515, 25895662]; GPC1 [PMID 22669515, 25895662]; GPI [PMID 22669515, 25895662]; GSR [PMID 22669515, 25895662]; GSTP1 [PMID 22669515, 25895662]; H2AC4 [PMID 22669515, 25895662]; H2AC8 [PMID 22669515, 25895662]; H2BC3 [PMID 22669515, 25895662]; H4C1 [PMID 22669515, 25895662]; H4C11 [PMID 22669515, 25895662]; H4C12 [PMID 22669515, 25895662]; H4C13 [PMID 22669515, 25895662]; H4C14 [PMID 22669515, 25895662]; H4C15 [PMID 22669515, 25895662]; H4C16 [PMID 22669515, 25895662]; H4C2 [PMID 22669515, 25895662]; H4C3 [PMID 22669515, 25895662]; H4C4 [PMID 22669515, 25895662]; H4C5 [PMID 22669515, 25895662]; H4C6 [PMID 22669515, 25895662]; H4C8 [PMID 22669515, 25895662]; H4C9 [PMID 22669515, 25895662]; HBA1 [PMID 22669515, 25895662].
FLOT2 changes the state of HBA2 [PMID 22669515, 25895662]; HNRNPA2B1 [PMID 22669515, 25895662]; HNRNPF [PMID 22669515, 25895662]; HNRNPH1 [PMID 22669515, 25895662]; HSP90AA1 [PMID 22669515, 25895662]; HSP90AB1 [PMID 22669515, 25895662]; HSP90B1 [PMID 22669515, 25895662]; HSPA1A [PMID 22669515, 25895662]; HSPA4 [PMID 22669515, 25895662]; HSPA5 [PMID 22669515, 25895662]; HSPA8 [PMID 22669515, 25895662]; HSPB1 [PMID 22669515, 25895662]; HSPD1 [PMID 22669515, 25895662]; HSPG2 [PMID 22669515, 25895662]; HSPH1 [PMID 22669515, 25895662]; IL13 [PMID 22300531, 22669515]; IL1A [PMID 22669515, 29484482, 32316988]; IL1B [PMID 8473757, 18403674, 18604214, 19580863, 22273745, 22669515 and 5 more]; IL6 [PMID 17301066, 19580863, 20490462, 22273745, 22300531, 22669515 and 7 more]; IPO5 [PMID 22669515, 25895662]; ITIH2 [PMID 22669515, 25895662]; KPNB1 [PMID 22669515, 25895662]; KRT1 [PMID 22669515, 25895662]; KRT10 [PMID 22669515, 25895662]; KRT14 [PMID 22669515, 25895662].
FLOT2 changes the state of KRT18 [PMID 22669515, 25895662]; KRT2 [PMID 22669515, 25895662]; KRT6A [PMID 22669515, 25895662]; KRT7 [PMID 22669515, 25895662]; KRT8 [PMID 22669515, 25895662]; KRT9 [PMID 22669515, 25895662]; KYNU [PMID 22669515, 25895662]; LAMB1 [PMID 22669515, 25895662]; LAMC1 [PMID 22669515, 25895662]; LDHA [PMID 22669515, 25895662]; LDHB [PMID 22669515, 25895662]; LGALS3BP [PMID 22669515, 25895662]; MARCO [PMID 18836211, 22669515]; MDH1 [PMID 22669515, 25895662]; MIF [PMID 22669515, 25895662]; MSN [PMID 22669515, 25895662]; MYH9 [PMID 22669515, 25895662]; NME2 [PMID 22669515, 25895662]; NPM1 [PMID 22669515, 25895662]; NQO1 [PMID 22669515, 25895662]; NRCAM [PMID 22669515, 25895662]; NUCB1 [PMID 22669515, 25895662]; P4HB [PMID 22669515, 25895662]; PARP1 [PMID 19783790, 22669515]; PCBP1 [PMID 22669515, 25895662].
FLOT2 changes the state of PCNA [PMID 22669515, 25895662]; PDGFB [PMID 22300531, 22669515]; PDIA6 [PMID 22669515, 25895662]; PFN1 [PMID 22669515, 25895662]; PGAM1 [PMID 22669515, 25895662]; PGD [PMID 22669515, 25895662]; PGK1 [PMID 22669515, 25895662]; PIK3C3 [PMID 22669515, 32061152]; PKM [PMID 22669515, 25895662]; PLEC [PMID 22669515, 25895662]; PLS3 [PMID 22669515, 25895662]; PPIA [PMID 22669515, 25895662]; PRDX1 [PMID 22669515, 25895662]; PRDX6 [PMID 22669515, 25895662]; PROCR [PMID 22669515, 25895662]; PSAP [PMID 22669515, 25895662]; PSAT1 [PMID 22669515, 25895662]; PTBP1 [PMID 22669515, 25895662]; PTK2 [PMID 19022359, 22245848, 22669515]; RAN [PMID 22669515, 25895662]; RDX [PMID 22669515, 25895662]; RPLP0 [PMID 22669515, 25895662]; RPLP0P6 [PMID 22669515, 25895662]; RPS27A [PMID 22669515, 25895662]; RPSA [PMID 22669515, 25895662].
FLOT2 changes the state of SERPINE1 [PMID 22669515, 25895662]; SIRT1 [PMID 22669515, 31082419]; TAGLN2 [PMID 22669515, 25895662]; TCP1 [PMID 22669515, 25895662]; TGFA [PMID 22669515, 24844442]; TGFB1 [PMID 22669515, 29113749]; TGFBI [PMID 22669515, 25895662]; THBS1 [PMID 22669515, 25895662]; TIMP1 [PMID 22669515, 25895662]; TKT [PMID 22669515, 25895662]; TNF [PMID 8473757, 17301066, 19073995, 22669515, 23640035, 30414920 and 2 more]; TP53 [PMID 22669515, 31082419]; TPI1 [PMID 22669515, 25895662]; TPM1 [PMID 22669515, 25895662]; TUBA1B [PMID 22669515, 25895662]; TUBA4A [PMID 22669515, 25895662]; TUBB [PMID 22669515, 25895662]; TUBB3 [PMID 22669515, 25895662]; TUBB4B [PMID 22669515, 25895662]; TXNRD1 [PMID 22669515, 25895662]; UBA1 [PMID 22669515, 25895662]; UGDH [PMID 22669515, 25895662]; VCAN [PMID 22669515, 25895662]; VCL [PMID 22669515, 25895662]; VCP [PMID 22669515, 25895662].
FLOT2 changes the state of VEGFA [PMID 19073995, 22300531, 22669515]; VIM [PMID 22669515, 25895662]; VTN [PMID 22669515, 25895662]; XBP1 [PMID 22245057, 22669515]; YWHAB [PMID 22669515, 25895662]; YWHAE [PMID 22669515, 25895662]; YWHAG [PMID 22669515, 25895662]; YWHAQ [PMID 22669515, 25895662]; YWHAZ [PMID 22669515, 25895662].
FLOT2 has its expression controlled by FGF2 [PMID 37664457]; INS [PMID 28628672]; NOG [PMID 27188386]; TGFB1 [PMID 30165855].
FLOT2 has its state changed by ABCB1 [PMID 25728017, 28903495]; ALAD [PMID 16341691, 19515364, 20510440, 28903495, 30025905, 30081045]; ALDH2 [PMID 28212632, 28903495]; BACH1 [PMID 28903495, 36096218]; GCLM [PMID 25728017, 28903495]; GSTT1 [PMID 25728017, 28903495]; HECTD4 [PMID 28212632, 28903495]; MT2A [PMID 22005883, 28903495]; MYL2 [PMID 28212632, 28903495]; SLC11A2 [PMID 25483413, 28903495]; SLC4A7 [PMID 17687451, 28903495]; STIM1 [PMID 24953315, 28903495]; TRPC1 [PMID 24953315, 28903495]; VDR [PMID 19515364, 20692022, 23433214, 28903495].
FLOT2 is affected by 17beta-estradiol [PMID 30165855]; 2,2',4,4'-Tetrabromodiphenyl ether [PMID 31675489]; 2,4,6-tribromophenol [PMID 31675489]; 2,4-dibromophenyl 2,4,6-tribromophenyl ether [PMID 31675489]; 2-palmitoylglycerol [PMID 37199045]; 3,3',5,5'-tetrabromobisphenol A [PMID 31675489]; 3-isobutyl-1-methyl-7H-xanthine [PMID 28628672]; 8-Br-cAMP [PMID 22079614]; Bisphenol B [PMID 34186270]; CGP 52608 [PMID 28238834]; N(alpha)-methyl-L-tryptophan [PMID 31054353]; Selenium [PMID 19244175]; Vincristine [PMID 23649840]; Zinc deficiency [PMID 22171008]; acetylsalicylic acid [PMID 15928584]; acrolein [PMID 32699268]; alpha-pinene [PMID 32699268]; aristolochic acid A [PMID 33212167]; benzatropine [PMID 34122009]; bisphenol A [PMID 28628672, 31675489, 37567409]; butanal [PMID 26079696]; caffeine [PMID 35688186]; chloropicrin [PMID 26352163]; clozapine [PMID 34122009]; cobalt dichloride [PMID 19320972].
FLOT2 is affected by copper(II) sulfate [PMID 19549813]; cyclosporin A [PMID 20106945]; decabromodiphenyl ether [PMID 31675489]; dexamethasone [PMID 28628672]; diazinon [PMID 22964155]; dorsomorphin [PMID 27188386]; doxorubicin [PMID 29803840]; folic acid [PMID 21867686]; hydrogen peroxide [PMID 18951874]; indometacin [PMID 28628672]; ivermectin [PMID 32959892]; lead(0) [PMID 28903495]; ozone [PMID 32699268]; paracetamol [PMID 21420995, 29067470, 33387578]; thapsigargin [PMID 29453283]; theophylline [PMID 18951874]; urethane [PMID 28818685]; valproic acid [PMID 23179753, 25979313, 26272509, 27188386, 29154799]; volatile organic compound [PMID 32699268].
FLOT2 is in a complex with RORA.